D-threonine aldolase
KEGG ortholog K19967
Symbol: dta
EC: 4.1.2.42

Reactions catalysed
* D-Threonine <=> Glycine + Acetaldehyde (R08195)
* D-Allothreonine <=> Glycine + Acetaldehyde (R08196)

Pathways
* D-Amino acid metabolism (map00470)
* Metabolic pathways (map01100)

Functional classification
* Enzymes > 4. Lyases > 4.1  Carbon-carbon lyases > 4.1.2  Aldehyde-lyases > 4.1.2.42  D-threonine aldolase

Cross-references
* COG: COG3616
* GO: 0043876

References
* Liu JQ et al. A novel metal-activated pyridoxal enzyme with a unique primary structure, low specificity D-threonine aldolase from Arthrobacter sp. Strain DK-38. Molecular cloning and cofactor characterization. J Biol Chem 273:16678-85 (1998) PMID:9642221
* Liu JQ et al. Gene cloning and overproduction of low-specificity D-threonine aldolase from Alcaligenes xylosoxidans and its application for production of a key intermediate for parkinsonism drug. Appl Microbiol Biotechnol 54:44-51 (2000) doi:10.1007/s002539900301
